MNXR174401: 1-(1-alkenyl)-sn-glycero-3-phosphocholine aldehydohydrolase

Reaction: sn-glycerol 3-phosphocholine + Aldehydes = a 1-(1-alkenyl)-sn-glycero-3-phosphocholine + H2O
Not balanced or not checked.
EC numbers: 3.3.2.2 (lysoplasmalogenase)

The same reaction in each source database:
- ModelSEED rxn18022 (1-(1-alkenyl)-sn-glycero-3-phosphocholine aldehydohydrolase; 3.3.2.2-RXN.c; alkenylglycerophosphocholine hydrolase; lysoplasmalogenase): H2O + 1-Alkenylglycerophosphocholine = Glycerophosphocholine + Aldehydes
